Organism: Mus musculus

Receptors in cell-cell communication lists:
- Cd48 (CD48 antigen): listed by Baccin 2020, ConnectomeDB2025; most lists have ligand and receptor the other way round; membrane ligand; curators' verdict: correct; PMID 12356317, 26794910
- Cd4 (T-cell surface glycoprotein CD4): listed by NicheNet v1; predicted
- Cd59b (CD59B glycoprotein): listed by ConnectomeDB2025; inferred from the human pair; PMID 1385156
- Ptprc (Receptor-type tyrosine-protein phosphatase C): listed by NicheNet v1; predicted

Ligand: Cd2
Protein name: T-cell surface antigen CD2